aloe emodin
organism not stated, Comparative Toxicogenomics Database, MeSH C518327

Interactions in context:
- aloe emodin inhibits the reaction [APP protein alternative form binds to APP protein alternative form] (PMID 25938872)

Effects on cell and tissue processes:
- aloe emodin results in increased negative regulation of amyloid-beta formation (PMID 25938872)
